(S,S)-drim-8-en-11-yl phosphate + H2O = (S,S)-drim-8-en-11-ol + phosphate
Rhea reaction RHEA:80987

Left side:
- (S,S)-drim-8-en-11-yl phosphate [(S,S)-drim-8-en-11-yl phosphate(2−)]: CHEBI:149666; formula C15H25O4P, charge -2; SMILES CC1=C(COP(=O)([O-])[O-])[C@@]2(C)CCCC(C)(C)[C@@H]2CC1
- H2O [water]: CHEBI:15377; formula H2O, charge 0; SMILES O
Right side:
- (S,S)-drim-8-en-11-ol: CHEBI:231797; formula C15H26O, charge 0; SMILES CC1=C(CO)[C@@]2(C)CCCC(C)(C)[C@@H]2CC1
- phosphate [hydrogenphosphate]: CHEBI:43474; formula HO4P, charge -2; SMILES O=P([O-])([O-])O
Reaction SMILES (left to right): [H][C@@]12CCC(C)=C(COP(=O)([O-])[O-])[C@@]1(C)CCCC2(C)C.[H]O[H]>>[H][C@@]12CCC(C)=C(CO)[C@@]1(C)CCCC2(C)C.O=P([O-])([O-])O
Status: approved, chemically balanced.

Enzymes curated in Swiss-Prot (1 proteins, 1 organisms):
- Aspergillus oryzae (strain ATCC 42149 / RIB 40) (Yellow koji mold): astK, Sesquiterpene phosphatase astK (P9WEM0; physiological direction left-to-right; experimental; PMID:27628599)

Literature: PMID:27628599
